Compound: Diuron
KEGG compound C18428

## Properties
- Formula: C9H10Cl2N2O
- Exact mass: 232.0170
- Mol weight: 233.09

## Classification
- Pesticides > Pesticides > Herbicides > Phenylurea herbicides

## Cross-references
- CAS: 330-54-1
- PubChem: 124489102
- PDB-CCD: W9M[PDBj]
